SQSTM1
Organism: Homo sapiens

Complexes listed under this subunit:
1. SQSTM1 x2 [PDB; PDB:2knv, PDB:5ypc, PDB:5ypg, PDB:6jm4, PDB:4uf8, PDB:4uf9, PDB:5ype, PDB:5yp8]